# hsa-miR-3135b

Organism: Mus musculus
Source: miRTarBase
Content: experimentally tested microRNA to target interactions; genes are those of the organism named

Weak evidence from HITS-CLIP聽, PMID 24038734 (7):
Ang Ankrd69 Entpd4 Fbxo6 Map1b Mapk8ip2 Osbpl10
